Mir411 (MGI:MGI:3619399)
Organism: Mus musculus
Type: Gene Ontology causal activity model

Annotated activities:
- Mir411 acts causally upstream of or within long-term synaptic potentiation [expression pattern: PMID 25858512]